Ste23p and Cym1p form cooperative system of presequence peptide degradation
GO-CAM causal activity model. Organism: Saccharomyces cerevisiae S288C.

Activities:
1. metalloendopeptidase activity, enabled by STE23 [PMID 19750477]
   occurs in: mitochondrial matrix [PMID 28228553]
   part of: mitochondrial protein processing [PMID 28228553]

2. metalloendopeptidase activity, enabled by CYM1 [PMID 15606766, PMID 15772085]
   part of: mitochondrial protein processing [PMID 28228553]

Gene products: CYM1, STE23